# SLC8A2
Organism: Homo sapiens
Identifier: Q9UPR5
Protein name: Sodium/calcium exchanger 2

Regulation collected from pathway and interaction resources:
Signalling regulators without a cited paper, each activates SLC8A2: PRKACA, PRKG1 [KEGG]
Transcription factors without a cited paper, each regulates transcription of SLC8A2: ESR1 [KEGG, PAZAR, DoRothEA confidence A]
hsa-miR-206 targets the mRNA of SLC8A2 [miRTarBase; PMID 32075715]
Binding partners, no direction known: VDR [KEGG]

Intercellular roles and location: cell surface, extracellular, intracellular, plasma membrane, receptor, transmembrane, transporter